Pathway: D-alanine biosynthesis
Organism: Burkholderia mallei (strain ATCC 23344)

Class: Amino-acid biosynthesis

Sub-pathway: D-alanine from L-alanine
Step 1 of 1: Alanine racemase, gene alr (BMA1575), UniProt Q62JA4, EC 5.1.1.1
  L-alanine = D-alanine [RHEA:20249]
  Cofactors: pyridoxal 5'-phosphate
  Function: Catalyzes the interconversion of L-alanine and D-alanine. May also act on other amino acids.
  Evidence for the pathway: by sequence model
